# tuberculosinyl diphosphate:adenosine tuberculosinyltransferase
KEGG reaction R12669

Equation:
Tuberculosinyl diphosphate + Adenosine <=> 1-Tuberculosinyladenosine + Diphosphate

Compounds:
  Diphosphate (C00013, H4P2O7)
  Adenosine (C00212, C10H13N5O4)
  Tuberculosinyl diphosphate (C19836, C20H36O7P2)
  1-Tuberculosinyladenosine (C22319, C30H46N5O4)

Enzymes:
  3.1.7.10 (13E)-labda-7,13-dien-15-ol synthase (EC 2.5.1.153)
